Organism: Homo sapiens
Source: CORUM
Cell line: HEK293T cells; hippocampal neurons
Purification: anti tag coimmunoprecipitation
Reference: PMID 21040849

Subunits (3):
- NALCN (sodium leak channel, non-selective): Sodium leak channel NALCN
- UNC79 (unc-79 subunit of NALCN channel complex): Protein unc-79 homolog
- UNC80 (unc-80 subunit of NALCN channel complex): Protein unc-80 homolog

Complex: NALCN-UNC79-UNC80 complex
Extracellular Ca2+ influences excitability in hippocampal neurons through the NALCN-UNC79-UNC80 complex in a G protein-dependent fashion. UNC79 indirectly associates with NALCN through its interaction with UNC80.
Functions: plasma membrane; leak channel activity; sodium ion transmembrane transport
